EC 6.5.1.1: DNA ligase (ATP) (BRENDA) (part 2 of 9)
Reaction: ATP + (deoxyribonucleotide)n-3'-hydroxyl + 5'-phospho-(deoxyribonucleotide)m = (deoxyribonucleotide)n+m + AMP + diphosphate
Inhibitors (-) in Homo sapiens: 2-[(3,5-dibromo-4-methylphenyl)amino]-N'-[(1Z)-(2-hydroxy-5-nitrophenyl)methylidene]acetohydrazide (78.3% inhibition at 0.1 mM) [Zhong 2008]; 3-amino-2-[[(1E)-phenylmethylidene]amino]-5-sulfanylphenol (68.8% inhibition at 0.1 mM) [Zhong 2008]; 3-[(4-bromophenyl)sulfonyl]-N-[2-(4-sulfamoylphenyl)ethyl]propanamide (53.4% inhibition at 0.1 mM) [Zhong 2008]; 4-([[(4-carboxy-5-methylfuran-2-yl)methyl]sulfanyl]methyl)-5-methylfuran-2-carboxylic acid (91% inhibition at 0.1 mM) [Zhong 2008]; 4-chloro-5-[(2Z)-2-[(4-hydroxy-3-nitrophenyl)methylidene]hydrazino]pyridazin-3(2H)-one (59.8% inhibition at 0.1 mM) [Zhong 2008]; 5-(methylsulfanyl)thiophene-2-carboxylic acid (60.5% inhibition at 0.1 mM) [Zhong 2008]; 7-(4-methoxyphenyl)pteridine-2,4-diol (52.5% inhibition at 0.1 mM) [Zhong 2008]; [(7-chloro-4-nitro-2,1,3-benzoxadiazol-5-yl)sulfanyl]acetic acid (60.6% inhibition at 0.1 mM) [Zhong 2008]; (1S,3S)-3-acetyl-3,5,10-trihydroxy-6,11-dioxo-1,2,3,4,6,11-hexahydrotetracen-1-yl 3-amino-2,3,6-trideoxy-alpha-L-lyxo-hexopyranoside [Dwivedi 2008]; (3S)-3,5,12-trihydroxy-3-(hydroxyacetyl)-10-methoxy-6,11-dioxo-1,2,3,4,5a,6,11,11a-octahydrotetracen-1-yl 3-(2-cyanopiperidin-1-yl)-2,3,6-trideoxy-alpha-D-glycero-hexopyranoside [Dwivedi 2008]; (3S)-3,5,12-trihydroxy-3-(hydroxyacetyl)-10-methoxy-6,11-dioxo-1,2,3,4,5a,6,11,11a-octahydrotetracen-1-yl-2,6-dideoxy-beta-L-threo-hexopyranoside [Dwivedi 2008]; (3S)-3,5,12-trihydroxy-3-(hydroxyacetyl)-10-methoxy-6,11-dioxo-1,2,3,4,5a,6,11,11a-octahydrotetracen-1-yl-3-amino-2,3,6-trideoxy-alpha-D-erythro-hexopyranoside [Dwivedi 2008]; (3S)-3,5,12-trihydroxy-3-(hydroxyacetyl)-10-methoxy-6,11-dioxo-1,2,3,4,5a,6,11,11a-octahydrotetracen-1-yl-3-amino-2,3,6-trideoxy-beta-L-threo-hexopyranoside [Dwivedi 2008]; (3S)-3,5,12-trihydroxy-3-(hydroxyacetyl)-10-methoxy-6,11-dioxo-1,2,3,4,5a,6,11,11a-octahydrotetracen-1-yl-4-amino-2,4,6-trideoxy-alpha-D-erythro-hexopyranoside [Dwivedi 2008]; (3S)-3,5,12-trihydroxy-3-(hydroxyacetyl)-6,11-dioxo-1,2,3,4,5a,6,11,11a-octahydrotetracen-1-yl-2,6-dideoxy-beta-L-threo-hexopyranoside [Dwivedi 2008]; (3S)-3,5,12-trihydroxy-3-(hydroxyacetyl)-6,11-dioxo-1,2,3,4,5a,6,11,11a-octahydrotetracen-1-yl-3-amino-2,3,6-trideoxy-alpha-D-erythro-hexopyranoside [Dwivedi 2008]; (3S)-3-acetyl-3,5,10-trihydroxy-6,11-dioxo-1,2,3,4,5a,6,11,11a-octahydrotetracen-1-yl-3-amino-2,3,6-trideoxy-alpha-D-erythro-hexopyranoside [Dwivedi 2008]; (3S)-3-acetyl-3,5,12-trihydroxy-10-methoxy-6,11-dioxo-1,2,3,4,5a,6,11,11a-octahydrotetracen-1-yl-3,4-diamino-2,3,4,6-tetradeoxy-alpha-D-erythro-hexopyranoside [Dwivedi 2008]
Inhibitors (-) in Homo sapiens: (3S)-3-acetyl-3,5,12-trihydroxy-10-methoxy-6,11-dioxo-1,2,3,4,5a,6,11,11a-octahydrotetracen-1-yl-3-amino-2,3,6-trideoxy-alpha-D-erythro-hexopyranoside [Dwivedi 2008]; (3S)-3-acetyl-3,5,12-trihydroxy-10-methoxy-6,11-dioxo-1,2,3,4,5a,6,11,11a-octahydrotetracen-1-yl-4-amino-2,4,6-trideoxy-alpha-D-threo-hexopyranoside [Dwivedi 2008]; (3S)-3-acetyl-3,5,12-trihydroxy-6,11-dioxo-1,2,3,4,5a,6,11,11a-octahydrotetracen-1-yl-2,6-dideoxy-beta-L-threo-hexopyranoside [Dwivedi 2008]; (3S)-3-acetyl-3,5,12-trihydroxy-6,11-dioxo-1,2,3,4,5a,6,11,11a-octahydrotetracen-1-yl-3-amino-2,3,6-trideoxy-alpha-D-erythro-hexopyranoside [Dwivedi 2008]; (8S)-10-[[(2R,4R)-4-amino-6-methyltetrahydro-2H-pyran-2-yl]oxy]-6,8,11-trihydroxy-8-(hydroxyacetyl)-1-methoxy-5a,7,8,9,10,11a-hexahydrotetracene-5,12-dione [Dwivedi 2008]; (8S)-10-[[(2S,4S,5S)-4-amino-5-iodo-6-methyltetrahydro-2H-pyran-2-yl]oxy]-6,8,11-trihydroxy-8-(hydroxyacetyl)-1-methoxy-5a,7,8,9,10,11a-hexahydrotetracene-5,12-dione [Dwivedi 2008]; (8S)-8-acetyl-10-[[(2R,4R)-4-amino-6-methyltetrahydro-2H-pyran-2-yl]oxy]-6,8,11-trihydroxy-1-methoxy-5a,7,8,9,10,11a-hexahydrotetracene-5,12-dione [Dwivedi 2008]; (9S)-7-[[(2R,4R)-4-amino-6-methyltetrahydro-2H-pyran-2-yl]oxy]-6,9,11-trihydroxy-9-(hydroxyacetyl)-5a,7,8,9,10,11a-hexahydrotetracene-5,12-dione [Dwivedi 2008]; (9S)-9-acetyl-7-[[(2S,5R)-5-amino-6-methyltetrahydro-2H-pyran-2-yl]oxy]-6,9,11-trihydroxy-5a,7,8,9,10,11a-hexahydrotetracene-5,12-dione [Dwivedi 2008]; 12-(6-piperidin-1-ylhexyl)-7,12-dihydro-6H-[1]benzothiepino[5,4-b]indole [Dwivedi 2008]; 4-demethyl-6-deoxydaunorubicin [Dwivedi 2008]; chelerythrine chloride (low active inhibitor) [Dwivedi 2008]; doxorubicin (an antitumor drug, potent inhibitor) [Dwivedi 2008]; Fagaronine chloride (most potent inhibitor) [Dwivedi 2008]; not inhibited by apigenin, betulinic acid, (-)-catechin, chloroquine, chelidonine, N-demethylfagaronine, berberine, coptisine chloride, tetrahydroberberine, and tertahydropalmatine [Dwivedi 2008]; N-[5-([5-[(3-amino-3-iminopropyl)carbamoyl]-1-methyl-1H-pyrrol-3-yl]carbamoyl)-1-methyl-1H-pyrrol-3-yl]-4-(formylamino)-1-methyl-1H-pyrrole-2-carboxamide hydrochloride (distamycin A) [Dwivedi 2008]; N-[5-([5-[(3-amino-3-iminopropyl)carbamoyl]-1-methyl-1H-pyrrol-3-yl]carbamoyl)-1-methyl-1H-pyrrol-3-yl]-4-[([4-[bis(2-chloroethyl)amino]phenyl]carbonyl)amino]-1-methyl-1H-pyrrole-2-carboxamide hydrochloride (FCE-24517) [Dwivedi 2008]; Nitidine chloride (most potent inhibitor) [Dwivedi 2008]
Inhibitors (-) in Homo sapiens: sanguinarine (low active inhibitor) [Dwivedi 2008]; Swertifrancheside (flavonoxanthone glucoside) [Dwivedi 2008]; doxorubicin [Friesen 2008]; (E)-2-(3,5-dibromo-4-methylphenylamino)-N'-(2-hydroxy-5-nitrobenzylidene)acetohydrazide (inhibits Lig1 and Lig3) [Paran 2009]; 4-chloro-5-[(2E)-2-(4-hydroxy-3-nitrobenzylidene)hydrazinyl]pyridazin-3(2H)-one (specific for Lig1) [Paran 2009]; Replication factor C (LigI interacts with and is inhibited by replication factor C) [Vijayakumar 2009]; EDTA (EDTA rapidly inactivates all LIG1-catalyzed reactions) [Taylor 2011]
IC50 in Homo sapiens: 0.0006 mM for 4-([[(4-carboxy-5-methylfuran-2-yl)methyl]sulfanyl]methyl)-5-methylfuran-2-carboxylic acid [Zhong 2008]; 0.004 mM for 2,3-dioxo-2,3-dihydro-1H-indole-7-carboxylic acid [Zhong 2008]; 0.01 mM for 5-(methylsulfanyl)thiophene-2-carboxylic acid [Zhong 2008]; 0.013 mM for [(7-chloro-4-nitro-2,1,3-benzoxadiazol-5-yl)sulfanyl]acetic acid [Zhong 2008]; 0.018 mM for 3-[(4-bromophenyl)sulfonyl]-N-[2-(4-sulfamoylphenyl)ethyl]propanamide [Zhong 2008]; 0.025 mM for 7-(4-methoxyphenyl)pteridine-2,4-diol [Zhong 2008]; 0.025 mM for (2-hydroxyphenyl)(4-hydroxyphenyl)methanone [Zhong 2008]; 0.027 mM for Fagaronine chloride [Dwivedi 2008]; 0.069 mM for Nitidine chloride [Dwivedi 2008]; 0.091 mM for myricetin [Dwivedi 2008]; 0.105 mM for Swertifrancheside [Dwivedi 2008]; 0.205 mM for aleuritolic acid [Dwivedi 2008]; 0.216 mM for ursolic acid [Dwivedi 2008]; 0.216 mM for oleanolic acid [Dwivedi 2008]; 0.226 mM for chelerythrine chloride [Dwivedi 2008]; 0.236 mM for morin [Dwivedi 2008]; 0.322 mM for sanguinarine [Dwivedi 2008]; 0.357 mM for Fulvoplumierin [Dwivedi 2008]; 0.387 mM for Protolichesterinic acid [Dwivedi 2008]
KM in Homo sapiens: 0.0016 mM for ATP [Lindahl 1992]; 0.0016 mM for ATP (DNA terminal phosphate) [Tsuruo 1980]; 0.0000034 mM for ATP (30°C) [Ranalli 2002a]; 0.0000049 mM for ATP (30°C, in the presence of 0.0000125 mM replication protein A) [Ranalli 2002a]; 0.012 mM for ATP (at 30 mM Mg2+, pH and temperature not specified in the publication) [Taylor 2011]
kcat in Homo sapiens: 0.0026 s-1 for ATP (30°C) [Ranalli 2002a]; 0.012 s-1 for ATP (30°C, in the presence of 0.0000125 mM replication protein A) [Ranalli 2002a]; 0.74 s-1 for ATP (at 30 mM Mg2+, pH and temperature not specified in the publication) [Taylor 2011]
Function in Homo sapiens: physiological function (cellular DNA ligase I is recruited to cytoplasmic vaccinia virus factories and masks the role of the vaccinia ligase in viral DNA replication) [Paran 2009]; malfunction (Lig1-deficient 46BR.1G1 cells are hypomutable by DNA damage) [Lopez Castel 2009]; physiological function (human DNA ligase I is considered the main replicative ligase and plays an important role in the joining of Okazaki fragments during lagging strand synthesis) [Lopez Castel 2009]; malfunction (DNA ligase I deficiency leads to replication-dependent DNA damage and impacts cell morphology without blocking cell cycle progression. LigI deficiency affects the maturation of nascent DNA and increases the frequency of gammaH2AX foci throughout the cell cycle. LigI deficiency leads to chronic activation of the ataxia telangiectasia mutated-mediated DNA damage checkpoint) [Soza 2009]; physiological function (the XRCC4/DNA ligase IV complex catalyzes the final ligation step in nonhomologous end-joining) [Wu 2009]; malfunction (DNA ligase IV deficiency syndrome (LIG4 syndrome) is a rare autosomal recessive disorder characterized by microcephaly, growth retardation, low birth weight, dysmorphic facial findings, immunodeficiency, pancytopenia, and radiosensitivity due to impaired repair of DNA double-strand breaks by non-homologous end-joining) [Unal 2009]; physiological function (besides repairing nuclear DNA, ligase III is the only mitochondrial DNA ligase in which it functions in DNA repair and replication) [Cotner-Gohara 2010]; malfunction (DNA ligase III knockdown attenuates the recovery of mtDNA copy number and causes single strand nicks in replicating mtDNA molecules, suggesting the involvement of DNA ligase III in Okazaki fragment ligation in human mitochondria) [Ruhanen 2011]; malfunction (the level of CTG instability in transgenic DM1 mice with more than 300 CTG repeats which are crossed to mice carrying the homozygous 46BR LigI mutation (only 3% normal activity) and in vitro replication of CTG DNA templates by protein extracts from the 46BR.1G1 LIGI-deficient cell line is assessed. The 46BR LigI enhances CTG contractions in maternal transmissions but not paternal transmissions or somatic tissues. The presence of CTG contractions in oocytes and a replication template-specific effect of the 46BR LigI support a role for LigI in maternal allele-specific CTG instability) [Tome 2011]
Expression in Homo sapiens: down-regulated (ectopic overexpression of competing LigIV fragments downregulates endogenous LigIV protein) [Wu 2009]
Localisation in Homo sapiens: nucleus [Lindahl 1992, Tomkinson 1997, Robin 1996, Wang 1994, Tomkinson 2006, Costantini 2007, Liang 2008]; nucleus (localized to granular-like foci within the nucleus during S-phase) [Li 1993]; mitochondrion [Cotner-Gohara 2010]
Source tissue in Homo sapiens: testis [Tomkinson 1997]; KB cell (adenovirus type 2-infected) [Tsuruo 1980]; EUE cell (heteroploid) [Pedrali Noy 1973]; fibroblast [Saucier 1983, Wang 2001, Liang 2008, Wu 2009]; lymphocyte (activity is much lower in resting lymphocytes than in actively growing cells) [Saucier 1983]; HEK-293 cell [Johnson 1997]; HeLa cell [Yang 1996, Robin 1996, Tomkinson 1998, Wang 2005, Tomkinson 2006, Petermann 2006, Costantini 2007, Chen 2008, Jayaram 2008a, Lopez Castel 2009]; spermatocyte (primary) [Chen 1995]; testis (DNA ligase III) [Chen 1995]; neuroblastoma cell (cell lines NGP and SK-N-Be) [Sun 2002a]; pancreatic cancer cell line (MiaPaCa cell line) [Sun 2002a]; MiaPaCa cell [Sun 2002b]; 293 cell [Tomkinson 1998]; hippocampus [Wang 2007]; HeLa cell (introduction of DNA lesions in human cells by laser microirradiation. DNA ligase I and III accumulate at DNA repair sites. DNA Ligase III accumulates at microirradiated sites before DNA ligase I. Recruitment of DNA ligase I to sites of DNA damage depends on its interaction with PCNA) [Mortusewicz 2006]; HCT-116 cell [Chen 2008, Zhong 2008]; MCF-10A cell [Chen 2008, Zhong 2008]; MCF-7 cell [Chen 2008]; NALM-6 cell [Friesen 2008, Jayaram 2008a]; 46BR cell [Liang 2008]; HTD-114 cell [Liang 2008]; WI-38 cell [Liang 2008]; 2BN cell [Riballo 2008]; 46BRLigI cell [Lopez Castel 2009]; 46BR.1G1 cell (the cell line is characterized by drastically reduced replicative DNA ligase I activity) [Soza 2009]; MRC-5V1 cell [Soza 2009]; 46BR.1G1 cell [Vijayakumar 2009]; MRC5-SV cell [Wu 2009]; 143B cell (studies carried out in thymidine kinase 1-deficient human osteosarcoma cell line (143B [TK-])) [Ruhanen 2011]
Post-translational modification in Homo sapiens: phosphoprotein (phosphorylation of human DNA ligase I regulates its interaction with replication factor C and its participation in DNA replication and DNA repair) [Vijayakumar 2009]
Variants in Homo sapiens: R771W (Arg771-Trp mutation in DNA ligase I of cell line 46BR defective in DNA ligase I accounts for the malfunctioning but partly active enzyme present in 46BR cells that allows cell proliferation) [Lindahl 1992]; F717L (amino acid substitution within the conserved peptide of DNA ligase IIIbeta, does not complement Escherichia coli lig mutant) [Mackey 1999]; G712A (amino acid substitution within the conserved peptide of DNA ligase IIIbeta, complements Escherichia coli lig mutant) [Mackey 1999]; K724E (amino acid substitution within the conserved peptide of DNA ligase IIIbeta, does not complement Escherichia coli lig mutant) [Mackey 1999]; K727G (amino acid substitution within the conserved peptide of DNA ligase IIIbeta, does not complement Escherichia coli lig mutant) [Mackey 1999]; K727R (amino acid substitution within the conserved peptide of DNA ligase IIIbeta, does not complement Escherichia coli lig mutant) [Mackey 1999]; P718A (amino acid substitution within the conserved peptide of DNA ligase IIIbeta, complements Escherichia coli lig mutant) [Mackey 1999]; P718T (amino acid substitution within the conserved peptide of DNA ligase IIIbeta, complements Escherichia coli lig mutant) [Mackey 1999]; p719G (amino acid substitution within the conserved peptide of DNA ligase IIIbeta, does not complement Escherichia coli lig mutant, thermolabile mutant) [Mackey 1999]; R716G (amino acid substitution within the conserved peptide of DNA ligase IIIbeta, does not complement Escherichia coli lig mutant) [Mackey 1999]; R722Q (amino acid substitution within the conserved peptide of DNA ligase IIIbeta, complements Escherichia coli lig mutant) [Mackey 1999]; R722V (amino acid substitution within the conserved peptide of DNA ligase IIIbeta, complements Escherichia coli lig mutant) [Mackey 1999]; R724G (amino acid substitution within the conserved peptide of DNA ligase IIIbeta, does not complement Escherichia coli lig mutant) [Mackey 1999]; S714I (amino acid substitution within the conserved peptide of DNA ligase IIIbeta, does not complement Escherichia coli lig mutant) [Mackey 1999]; G468A (mutant enzyme shows residual adenylate complex formation at high protein concentrations, mutant complex has a lower affinity for ATP compared to wild-type complex) [Marchetti 2006]; G468E (mutant DNA ligase IV/Xrrc4 complex is poorly expressed, mutation completely abolishes adenylate complex formation, mutant complex has no ligation activity) [Marchetti 2006]; G469A (mutant enzyme shows residual adenylate complex formation) [Marchetti 2006]
Variants in Homo sapiens: G469E (mutant DNA ligase IV/Xrrc4 complex is poorly expressed, mutation completely abolishes adenylate complex formation, mutant complex has no ligation activity) [Marchetti 2006]; deletion of the zinc finger does not significantly change LigIII DNA binding affinity, nor does it abrogate the specificity of the enzyme for a nicked substrate [Cotner-Gohara 2008]; loss of DNA ligase IV prevents recognition of DNA by double-strand break repair proteins XRCC4 and XLF [Jayaram 2008a]; R278H (the mutant form of ligase IV is severely impaired for formation of the ligase IV-adenylate and assesses DNA binding by XRCC4) [Jayaram 2008a]; the 1762delAAG and 588delK variants are associated with LIG4 syndrome, the 588delKvariant does not alter the reading frame of the DNA ligase IV protein but destabilizes the ligase IV protein [Unal 2009]; K323E (the mutant has significantly reduced blunt end DNA ligation activity (87% decrease in the initial velocity of blunt end DNA ligation compared to wild type enzyme), but has very little effect on DNA nick joining activity, the mutation selectively blocks zinc finger function) [Cotner-Gohara 2010]; K323E/E265K (the mutations do not restore efficient blunt end DNA joining activity) [Cotner-Gohara 2010]; R327E (the mutant is nearly devoid of blunt end joining activity, mimicking a deletion of the zinc finger) [Cotner-Gohara 2010]; R327E/D262R (the mutations do not restore efficient blunt end DNA joining activity) [Cotner-Gohara 2010]; R771W (mutant enzyme used in this study shows only 3% of normal activity) [Tome 2011]
Subunits in Homo sapiens: x * 44000, DNA ligase V, SDS-PAGE [Johnson 1997]; homodimer (x-ray crystallography) [Cuneo 2011]
Molecular weight in Homo sapiens: 105000 Da (glycerol density gradient sedimentation) [Tsuruo 1980]; 95000 Da (DNA ligase II, gel filtration) [Pedrali Noy 1973]; 190000 Da (and a lower MW form of MW 95000, gel filtration) [Pedrali Noy 1973]; 44000 Da (x * 44000, DNA ligase V, SDS-PAGE) [Johnson 1997]
pH optimum in Homo sapiens: 7.8 [Tsuruo 1980]
pH range in Homo sapiens: 7-8.5 (approximately 70% of maximal activity at pH 7.0 and 8.5) [Tsuruo 1980]
Temperature optimum in Homo sapiens: 25-30 °C [Tsuruo 1980]
Temperature range in Homo sapiens: 20-37 °C (20°C: 55% of maximal activity, 37°C: about 70% of maximal activity) [Tsuruo 1980]
Stability in Homo sapiens: DNA ligase IV depends on the partner protein XRCC4 for stability and activity [Tomkinson 2006]
Storage in Homo sapiens: -20°C, 50% glycerol w/w, 3 mg/ml bovine serum albumin, stable for up to 7 months [Pedrali Noy 1973]
Crystal structure in Homo sapiens: crystal structure of human DNA ligase I bound to nicked, 5'-adenylated DNA. The crystal structure of human DNA ligase I complexed to DNA demonstrates that the enzyme encircles its DNA substrate [Tomkinson 2006]; in complex with the AMP-DNA reaction intermediate [Pascal 2008]; LigIV in complex with XRCC4 [Wu 2009]; LigIII in complex with 22-mer nicked DNA, hanging drop vapor diffusion method, using 1.8 M ammonium sulfate and 0.1 M sodium acetate (pH 5.6) [Cotner-Gohara 2010]; X1BRCTb complexed with L3BRCT [Cuneo 2011]
Cloning in Homo sapiens: amino acid sequence of human DNA ligase I and enzyme from Schizosaccharomyces pombe are virtually identical in the region of the active site, although the two enzymes show only 44% overall identity. The sequence of DNA ligase II appears to be quite different from that of DNA ligase I [Lindahl 1992]; DNA ligase I, III-alpha, III-beta, IV [Tomkinson 1997]; overexpression in Spodoptera frugiperda Sf9 insect cells infected with the recombinant baculovirus [Gallina 1995]; DNA ligase II and IV. DNA ligase III and IV are encoded by distinct genes located on human chromosome 17q11.2-12 and 13q33-34 [Wei 1995]; expression in Saccharomyces cerevisiae [Barnes 1990]; expression in Sf9 insect cells [Mackey 1999]; coexpression of DNA ligase IV-XRCC4 complex in Sf9 insect cells [Kysela 2003]; Escherichia coli-based coexpression system provides relatively high yields of the ligase IV/XRCC4 complex [Wang 2007]; expression of wild-type and mutant Xrcc4/DNA ligase IV complexes in insect cells [Marchetti 2006]; expressed in Escherichia coli BL21 (DE3) cells [Meier 2008]; expressed in Escherichia coli BL21(DE3) cells [Cotner-Gohara 2008, Cotner-Gohara 2010]; expressed in Escherichia coli [Riballo 2008]; expressed as His6-tagged protein in Escherichia coli [Song 2009]; expressed in Escherichia coli and in Sf9 insect cells [Vijayakumar 2009]; the catalytic domain of human LIG1 (residues 232-919) is expressed in Escherichia coli [Taylor 2011]; expressed in Escherichia coli BL21-DE3-RIL cells [Cuneo 2011]
Purification in Homo sapiens: DNA ligase V [Johnson 1997]; multienzyme complex consisting of DNA polymerase alpha-primase, a 3',5'-exonuclease, DNA ligase I, RNase H, and topoisomerase I [Li 1993]; recombinant DNA ligase I [Mossi 1998, Ranalli 2002a, Ranalli 2002b, Karimi-Busheri 1998]; recombinant DNA ligase III [Mackey 1999]; recombinant DNA ligase IV-XRCC4 complex, metal-chelate Talon affinity resin, Mono Q [Kysela 2003]; wild-type and mutant DNA ligase IV/Xrrc4 complexes [Marchetti 2006]; Sepharose column chromatography and hydroxyapatite column chromatography [Meier 2008]; HiTrap nickel chelating column chromatography and Sephadex S200 gel filtration [Cotner-Gohara 2008]; nickel-agarose bead chromatography, ion exchange chromatography, and gel filtration [Song 2009]; Sepharose column chromatography, Source Q column chromatography, and Superdex 200 gel filtration [Vijayakumar 2009]; Ni-NTA column chromatography and Q-Sepharose column chromatography [Taylor 2011]; immobilized metal affinity column chromatography and Superdex S75 gel filtration [Cuneo 2011]
Application in Homo sapiens: analysis (a procedure for fast, sensitive and quantitative measurement of DNA ligase activity in crude cell extract) [Saucier 1983]
Names used in Homo sapiens: DNA ligase I [Sun 2002a, Sun 2002b, Mossi 1998, Tom 2001, Ranalli 2002a, Ranalli 2002b, Karimi-Busheri 1998, Goetz 2005, Tomkinson 2006, Mortusewicz 2006, Chen 2008, Pascal 2008, Dwivedi 2008, Song 2009, Lopez Castel 2009, Vijayakumar 2009, Taylor 2011, Tome 2011]; DNA ligase III [Mackey 1999, Wang 2005, De 2007, Tomkinson 2006, Petermann 2006, Cotner-Gohara 2008, Cotner-Gohara 2010, Ruhanen 2011, Cuneo 2011]; DNA ligase IV [Kysela 2003, Tomkinson 1998, Wang 2001, Wang 2007, Tomkinson 2006, Marchetti 2006, Costantini 2007, Gu 2007, Friesen 2008, Jayaram 2008a, Riballo 2008, Jayaram 2008b, Wu 2009, Unal 2009]; DNA ligase V [Tomkinson 1998]; DNA ligase 4 [Wang 2007]; Lig III [Petermann 2006]; X4L4 [Kusumoto 2008]; XRCC4-DNA ligase IV complex (the X4L4 complex contains two subunits of XRCC4 and one subunit of ligase IV) [Kusumoto 2008]; LigI [Chen 2008, Zhong 2008, Lopez Castel 2009, Soza 2009, Vijayakumar 2009, Tome 2011]; LIG1 [Pascal 2008, Paran 2009, Song 2009, Taylor 2011]; ATP-dependent DNA ligase [Meier 2008, Yutin 2009]; Lig I [Meier 2008]; LigIII [Cotner-Gohara 2008, Cotner-Gohara 2010]; DNA ligase [Zhong 2008]; LigA [Friesen 2008]; DNA ligase I (DNA ligase I is required for 10bp-microhomology-mediated end joining) [Liang 2008]; DNA ligase III (DNA ligase III is required in microhomology-mediated end joining) [Liang 2008]; DNA ligase IV (DNA ligase IV is not required in microhomology-mediated end joining but facilitates Ku-dependent nonhomologous end-joining) [Liang 2008]; DNA ligase IV/XRCC4/XLF complex [Jayaram 2008a]; DNA ligase IV-XRCC4 complex [Riballo 2008]; DNA ligase IV/XRCC4 complex (plays a central role in DNA double-strand break repair by non-homologous end joining) [Jayaram 2008b]; DNA ligase IIIalpha [Chiang 2010]; Lig3alpha [Chiang 2010]; DNA ligase 1 [Paran 2009]; Lig3 [Paran 2009]; Lig4 [Paran 2009, Unal 2009]; ATP-dependent DNA ligase I [Soza 2009]; L3BRCT (C-terminal ligase III-alpha BRCT domain) [Cuneo 2011]; ligase III-alpha [Cuneo 2011]

References:
[Lindahl 1992] Lindahl, T.; Barnes, D.E. Mammalian DNA ligases (1992), Annu. Rev. Biochem., 61, 251-281.
[Tomkinson 1997] Tomkinson, A.E.; Levin, D.S. Mammalian DNA ligases (1997), BioEssays, 19, 893-901.
[Tsuruo 1980] Tsuruo, T.; Arens, M.; Padmanabhan, R.; Green, M. Purification and properties of a DNA ligase from a soluble DNA replication complex (1980), Biochim. Biophys. Acta, 606, 202-213.
[Pedrali Noy 1973] Pedrali Noy, G.C.F.; Spadari, S; Ciarrocchi, G.; Pedrini, A.M.; Falaschi, A. Two forms of the DNA ligase of human cells (1973), Eur. J. Biochem., 39, 343-351.
[Saucier 1983] Saucier, J.M.; Laval, F. DNA ligase activity in crude extracts of fibroblasts and lymphocytes (1983), Biochem. Biophys. Res. Commun., 116, 657-662.
[Johnson 1997] Johnson, A.P.; Fairman, M.P. The identification and purification of a novel mammalian DNA ligase (1997), Mutat. Res., 383, 205-212.
[Gallina 1995] Gallina, A.; Rossi, F.; Milanesi, G.; Rossi, R.; Montecucco, A.; Ciarrocchi, G. Characterization of human DNA ligase I expressed in a baculovirus-insect cell system (1995), Biochem. J., 312, 593-597.
[Yang 1996] Yang, S.W.; Becker, F.F.; Chan, J.Y.H. Inhibition of human DNA ligase I activity by zinc and cadmium and the fidelity of ligation (1996), Environ. Mol. Mutagen., 28, 19-25.
[Robin 1996] Robin, P.; Lindahl, T. DNA ligase IV from HeLa cell nuclei (1996), J. Biol. Chem., 271, 24257-24261.
[Chen 1995] Chen, J.; Tomkinson, A.E.; Ramos, W.; Mackey, Z.B.; Danehower, S.; Walter, C.A.; Schultz, R.A.; Besterman, J.M.; Husain, I. Mammalian DNA ligase III: molecular cloning, chromosomal localization, and expression in spermatocytes undergoing meiotic recombination (1995), Mol. Cell. Biol., 15, 5412-5422.
[Wang 1994] Wang, Y.C.; Burkhart, W.A.; Mackey, Z.B.; Moyer, M.B.; Ramos, W.; Husain, I.; Chen, J.; Besterman, J.M.; Tomkinson, A.E. Mammalian DNA ligase II is highly homologous with vaccinia DNA ligase. Identification of the DNA ligase II active site for enzyme-adenylate formation (1994), J. Biol. Chem., 269, 31923-31928.
[Wei 1995] Wei, Y.F.; Robins, P.; Carter, K.; Caldecott, K.; Pappin, D.J.; Yu, G.L.; Wang, R.P.; Shell, B.K.; Nash, R.A.; Schar, P. Molecular cloning and expression of human cDNAs encoding a novel DNA ligase IV and DNA ligase III, an enzyme active in DNA repair and recombination (1995), Mol. Cell. Biol., 15, 3206-3216.
[Li 1993] Li, C.; Cao, L.G.; Wang, Y.L.; Baril, E.F. Further purification and characterization of a multienzyme complex for DNA synthesis in human cells (1993), J. Cell. Biochem., 53, 405-419.
[Barnes 1990] Barnes, D.E.; Johnston, L.H.; Kodama, K.; Tomkinson, A.E.; Lasko, D.D.; Lindahl, T. Human DNA ligase I cDNA: cloning and functional expression in Saccharomyces cerevisiae (1990), Proc. Natl. Acad. Sci. USA, 87, 6679-6683.
[Sun 2002a] Sun, D.; Urrabaz, R.; Kelly, S.; Nguyen, M.; Weitman, S. Enhancement of DNA ligase I level by gemcitabine in human cancer cells (2002), Clin. Cancer Res., 8, 1189-1195.
[Sun 2002b] Sun, D.; Urrabaz, R.; Buzello, C.; Nguyen, M. Induction of DNA ligase I by 1-beta-D-arabinosylcytosine and aphidicolin in MiaPaCa human pancreatic cancer cells (2002), Exp. Cell Res., 280, 90-96.
[Mossi 1998] Mossi, R.; Ferrari, E.; Hubscher, U. DNA ligase I selectively affects DNA synthesis by DNA polymerases delta and epsilon suggesting differential functions in DNA replication and repair (1998), J. Biol. Chem., 273, 14322-14330.
[Mackey 1999] Mackey, Z.B.; Niedergang, C.; Murcia, J.M.D.; Leppard, J.; Au, K.; Chen, J.; De Murcia, G.; Tomkinson, A.E. DNA ligase III is recruited to DNA strand breaks by a zinc finger motif homologous to that of poly(ADP-ribose) polymerase. Identification of two functionally distinct DNA binding regions within DNA ligase III (1999), J. Biol. Chem., 274, 21679-21687.
[Tom 2001] Tom, S.; Henricksen, L.A.; Park, M.S.; Bambara, R.A. DNA ligase I and proliferating cell nuclear antigen form a functional complex (2001), J. Biol. Chem., 276, 24817-24825.
[Ranalli 2002a] Ranalli, T.A.; DeMott, M.S.; Bambara, R.A. Mechanism underlying replication protein A stimulation of DNA ligase I (2002), J. Biol. Chem., 277, 1719-1727.
[Ranalli 2002b] Ranalli, T.A.; Tom, S.; Bambara, R.A. AP endonuclease 1 coordinates flap endonuclease 1 and DNA ligase I activity in long patch base excision repair (2002), J. Biol. Chem., 277, 41715-41724.
[Kysela 2003] Kysela, B.; Doherty, A.J.; Chovanec, M.; Stiff, T.; Ameer-Beg, S.M.; Vojnovic, B.; Girard, P.M.; Jeggo, P.A. Ku stimulation of DNA ligase IV-dependent ligation requires inward movement along the DNA molecule (2003), J. Biol. Chem., 278, 22466-22474.
[Tomkinson 1998] Tomkinson, A.E.; Mackey, Z.B. Structure and function of mammalian DNA ligases (1998), Mutat. Res., 407, 1-9.
[Karimi-Busheri 1998] Karimi-Busheri, F.; Lee, J.; Tomikson, A.E.; Weinfeld, M. Repair of DNA strand gaps and nicks containing 3'-phosphate and 5'-hydroxyl termini by purified mammalian enzymes (1998), Nucleic Acids Res., 26, 4395-4400.
[Wang 2001] Wang, H.; Zeng, Z.C.; Perrault, A.R.; Cheng, X.; Qin, W.; Iliakis, G. Genetic evidence for the involvement of DNA ligase IV in the DNA-PK-dependent pathway of non-homologous end joining in mammalian cells (2001), Nucleic Acids Res., 29, 1653-1660.
[Wang 2005] Wang, H.; Rosidi, B.; Perrault, R.; Wang, M.; Zhang, L.; Windhofer, F.; Iliakis, G. DNA ligase III as a candidate component of backup pathways of nonhomologous end joining (2005), Cancer Res., 65, 4020-4030.
[Goetz 2005] Goetz, J.D.; Motycka, T.A.; Han, M.; Jasin, M.; Tomkinson, A.E. Reduced repair of DNA double-strand breaks by homologous recombination in a DNA ligase I-deficient human cell line (2005), DNA Repair, 4, 649-654.
[De 2007] De, A.; Campbell, C. A novel interaction between DNA ligase III and DNA polymerase gamma plays an essential role in mitochondrial DNA stability (2007), Biochem. J., 402, 175-186.
[Wang 2007] Wang, Y.; Lamarche, B.J.; Tsai, M.D. Human DNA ligase IV and the ligase IV/XRCC4 complex: analysis of nick ligation fidelity (2007), Biochemistry, 46, 4962-4976.
[Tomkinson 2006] Tomkinson, A.E.; Vijayakumar, S.; Pascal, J.M.; Ellenberger, T. DNA ligases: Structure, reaction mechanism, and function (2006), Chem. Rev., 106, 687-699.
[Petermann 2006] Petermann, E.; Keil, C.; Oei, S.L. Roles of DNA ligase III and XRCC1 in regulating the switch between short patch and long patch BER (2006), DNA Repair, 5, 544-555.
[Marchetti 2006] Marchetti, C.; Walker, S.A.; Odreman, F.; Vindigni, A.; Doherty, A.J.; Jeggo, P. Identification of a novel motif in DNA ligases exemplified by DNA ligase IV (2006), DNA Repair, 5, 788-798.
[Costantini 2007] Costantini, S.; Woodbine, L.; Andreoli, L.; Jeggo, P.A.; Vindigni, A. Interaction of the Ku heterodimer with the DNA ligase IV/Xrcc4 complex and its regulation by DNA-PK (2007), DNA Repair, 6, 712-722.
[Gu 2007] Gu, J.; Lu, H.; Tippin, B.; Shimazaki, N.; Goodman, M.F.; Lieber, M.R. XRCC4:DNA ligase IV can ligate incompatible DNA ends and can ligate across gaps (2007), EMBO J., 26, 1010-1023.
[Mortusewicz 2006] Mortusewicz, O.; Rothbauer, U.; Cardoso, M.C.; Leonhardt, H. Differential recruitment of DNA ligase I and III to DNA repair sites (2006), Nucleic Acids Res., 34, 3523-3532.
[Kusumoto 2008] Kusumoto, R.; Dawut, L.; Marchetti, C.; Wan Lee, J.; Vindigni, A.; Ramsden, D.; Bohr, V.A. Werner protein cooperates with the XRCC4-DNA ligase IV complex in end-processing (2008), Biochemistry, 47, 7548-7556.
[Chen 2008] Chen, X.; Zhong, S.; Zhu, X.; Dziegielewska, B.; Ellenberger, T.; Wilson, G.M.; MacKerell, A.D.; Tomkinson, A.E. Rational design of human DNA ligase inhibitors that target cellular DNA replication and repair (2008), Cancer Res., 68, 3169-3177.
[Pascal 2008] Pascal, J.M. DNA and RNA ligases: structural variations and shared mechanisms (2008), Curr. Opin. Struct. Biol., 18, 96-105.
[Meier 2008] Meier, T.I.; Yan, D.; Peery, R.B.; McAllister, K.A.; Zook, C.; Peng, S.B.; Zhao, G. Identification and characterization of an inhibitor specific to bacterial NAD+-dependent DNA ligases (2008), FEBS J., 275, 5258-5271.
[Cotner-Gohara 2008] Cotner-Gohara, E.; Kim, I.K.; Tomkinson, A.E.; Ellenberger, T. Two DNA-binding and nick recognition modules in human DNA ligase III (2008), J. Biol. Chem., 283, 10764-10772.
[Zhong 2008] Zhong, S.; Chen, X.; Zhu, X.; Dziegielewska, B.; Bachman, K.E.; Ellenberger, T.; Ballin, J.D.; Wilson, G.M.; Tomkinson, A.E.; MacKerell, A.D. Identification and validation of human DNA ligase inhibitors using computer-aided drug design (2008), J. Med. Chem., 51, 4553-4562.
[Dwivedi 2008] Dwivedi, N.; Dube, D.; Pandey, J.; Singh, B.; Kukshal, V.; Ramachandran, R.; Tripathi, R.P. NAD+-dependent DNA ligase: a novel target waiting for the right inhibitor (2008), Med. Res. Rev., 28, 545-568.
[Friesen 2008] Friesen, C.; Uhl, M.; Pannicke, U.; Schwarz, K.; Miltner, E.; Debatin, K.M. DNA-ligase IV and DNA-protein kinase play a critical role in deficient caspases activation in apoptosis-resistant cancer cells by using doxorubicin (2008), Mol. Biol. Cell, 19, 3283-3289.
[Liang 2008] Liang, L.; Deng, L.; Nguyen, S.C.; Zhao, X.; Maulion, C.D.; Shao, C.; Tischfield, J.A. Human DNA ligases I and III, but not ligase IV, are required for microhomology-mediated end joining of DNA double-strand breaks (2008), Nucleic Acids Res., 36, 3297-3310.
[Jayaram 2008a] Jayaram, S.; Ketner, G.; Adachi, N.; Hanakahi, L.A. Loss of DNA ligase IV prevents recognition of DNA by double-strand break repair proteins XRCC4 and XLF (2008), Nucleic Acids Res., 36, 5773-5786.
[Riballo 2008] Riballo, E.; Woodbine, L.; Stiff, T.; Walker, S.A.; Goodarzi, A.A.; Jeggo, P.A. XLF-Cernunnos promotes DNA ligase IV-XRCC4 re-adenylation following ligation (2008), Nucleic Acids Res., 37, 482-492.
[Jayaram 2008b] Jayaram, S.; Gilson, T.; Ehrlich, E.S.; Yu, X.F.; Ketner, G.; Hanakahi, L. E1B 55k-independent dissociation of the DNA ligase IV/XRCC4 complex by E4 34k during adenovirus infection (2008), Virology, 382, 163-170.
[Yutin 2009] Yutin, N.; Koonin, E.V. Evolution of DNA ligases of nucleo-cytoplasmic large DNA viruses of eukaryotes: a case of hidden complexity (2009), Biol. Direct, 4, 51.
[Chiang 2010] Chiang, S.C.; Carroll, J.; El-Khamisy, S.F. TDP1 serine 81 promotes interaction with DNA ligase IIIalpha and facilitates cell survival following DNA damage (2010), Cell Cycle, 9, 588-595.
[Paran 2009] Paran, N.; De Silva, F.S.; Senkevich, T.G.; Moss, B. Cellular DNA ligase I is recruited to cytoplasmic vaccinia virus factories and masks the role of the vaccinia ligase in viral DNA replication (2009), Cell Host Microbe, 6, 563-569.
[Song 2009] Song, W.; Pascal, J.M.; Ellenberger, T.; Tomkinson, A.E. The DNA binding domain of human DNA ligase I interacts with both nicked DNA and the DNA sliding clamps, PCNA and hRad9-hRad1-hHus1 (2009), DNA Repair, 8, 912-919.
[Lopez Castel 2009] Lopez Castel, A.; Tomkinson, A.E.; Pearson, C.E. CTG/CAG repeat instability is modulated by the levels of human DNA ligase I and its interaction with proliferating cell nuclear antigen: a distinction between replication and slipped-DNA repair (2009), J. Biol. Chem., 284, 26631-26645.
[Soza 2009] Soza, S.; Leva, V.; Vago, R.; Ferrari, G.; Mazzini, G.; Biamonti, G.; Montecucco, A. DNA ligase I deficiency leads to replication-dependent DNA damage and impacts cell morphology without blocking cell cycle progression (2009), Mol. Cell. Biol., 29, 2032-2041.
[Vijayakumar 2009] Vijayakumar, S.; Dziegielewska, B.; Levin, D.S.; Song, W.; Yin, J.; Yang, A.; Matsumoto, Y.; Bermudez, V.P.; Hurwitz, J.; Tomkinson, A.E. Phosphorylation of human DNA ligase I regulates its interaction with replication factor C and its participation in DNA replication and DNA repair (2009), Mol. Cell. Biol., 29, 2042-2052.
[Wu 2009] Wu, P.Y.; Frit, P.; Meesala, S.; Dauvillier, S.; Modesti, M.; Andres, S.N.; Huang, Y.; Sekiguchi, J.; Calsou, P.; Salles, B.; Junop, M.S. Structural and functional interaction between the human DNA repair proteins DNA ligase IV and XRCC4 (2009), Mol. Cell. Biol., 29, 3163-3172.
[Unal 2009] Unal, S.; Cerosaletti, K.; Uckan-Cetinkaya, D.; Cetin, M.; Gumruk, F. A novel mutation in a family with DNA ligase IV deficiency syndrome (2009), Pediatr. Blood Cancer, 53, 482-484.
[Cotner-Gohara 2010] Cotner-Gohara, E.; Kim, I.K.; Hammel, M.; Tainer, J.A.; Tomkinson, A.E.; Ellenberger, T. Human DNA ligase III recognizes DNA ends bydynamic switching between two DNA-bound states (2010), Biochemistry, 49, 6165-6176.
[Ruhanen 2011] Ruhanen, H.; Ushakov, K.; Yasukawa, T. Involvement of DNA ligase III and ribonuclease H1 in mitochondrial DNA replication in cultured human cells (2011), Biochim. Biophys. Acta, 1813, 2000-2007.
[Taylor 2011] Taylor, M.R.; Conrad, J.A.; Wahl, D.; OBrien, P.J. Kinetic mechanism of human DNA ligase I reveals magnesium-dependent changes in the rate-limiting step that compromise ligation efficiency (2011), J. Biol. Chem., 286, 23054-23062.
[Cuneo 2011] Cuneo, M.J.; Gabel, S.A.; Krahn, J.M.; Ricker, M.A.; London, R.E. The structural basis for partitioning of the XRCC1/DNA ligase III-alpha BRCT-mediated dimer complexes (2011), Nucleic Acids Res., 39, 7816-7827.
[Tome 2011] Tome, S.; Panigrahi, G.B.; Lopez Castel, A.; Foiry, L.; Melton, D.W.; Gourdon, G.; Pearson, C.E. Maternal germline-specific effect of DNA ligase I on CTG/CAG instability (2011), Hum. Mol. Genet., 20, 2131-2143.